MNXR148905: (S)-N-methylcoclaurine,[reduced NADPH---hemoprotein reductase]:oxygen oxidoreductase (C-O phenol-coupling)

Reaction: berbamunine + [Oxidized NADPH---hemoprotein reductase] + 2 H2O = (R)-N-methylcoclaurine + [Reduced NADPH---hemoprotein reductase] + O2 + (S)-N-methylcoclaurine
Not balanced or not checked.
EC numbers: 1.14.19.66 (berbamunine synthase)

The same reaction in each source database:
- KEGG R04694 ((S)-N-methylcoclaurine,[reduced NADPH---hemoprotein reductase]:oxygen oxidoreductase (C-O phenol-coupling)): (S)-N-Methylcoclaurine + (R)-N-Methylcoclaurine + [Reduced NADPH---hemoprotein reductase] + Oxygen <=> Berbamunine + [Oxidized NADPH---hemoprotein reductase] + 2 H2O
